Organism: Homo sapiens

Steps, following the curated links (steps without a link are placed after those that make their inputs):

1. Dengue virion E protein binds CD209 on dendritic cells
After having infected skin keratinocytes via an unknown receptor (Duangkhae et al., 2018), Dengue virus infection of human dendritic cells (DC) involves binding of the viral envelope (E) protein to CD209 (DC-SIGN) (Tassanetrithep et al. 2003). Genetic variations in CD209 may influence susceptibility or resistance to dengue virus infection, as well as disease progression and severity (Sakuntabhai et al., 2005; reviewed in Xavier-Carvalho et al. 2017). The CD209 receptor is expressed in DCs, where it can mediate pathogen endocytosis; CD209 mRNA expression in human CD34+ progenitor-derived DCs and peripheral blood mononuclear cells (PBMCs) can be influenced by cell maturation/activation state. CD209 is also found in human placental macrophages, endothelial cells of placental vascular channels, and THP-1 monocytes (Mummidi et al., 2001; reviewed in Cruz-Oliveira et al., 2015). CD209 stays bound to the virion during endocytosis in human DC-SIGN expressing cell lines and primary human DCs (Liu et al., 2017, using DENV-1 West Pac 74 strain).
On human primary monocytes/macrophages, a CD14-dependent mechanism involving CD14-associated structures may facilitate viral entry (Chen et al., 1999), and Macrophage Mannose Receptor 1 (MRC1) mediates DENV entry (all four serotypes investigated) (Miller et al., 2008; Lo et al., 2016). On DCs and other leukocytes the CMRF35-like molecule 8 (CD300A) receptor acts as DENV coreceptor by binding phosphatidylserine and phosphatidylethanolamine on the virion (Carnec et al., 2015). Other host factors are heparan sulfate (Chen et al., 1997, shown in Vero cells) and ganglioside GM1a, which functions as a coreceptor/attachment factor for DENV1 (PVP159 strain) and DENV2 (NGC strain) in mammalian cell systems (Vero and BHK21 cells) (Tantirimudalige et al., 2022). Possible but unclear receptors are integrins like ITGAV:ITGB3 which is a known factor in West Nile Virus (WNV) infection (Schmidt et al., 2013). A role of integrins in Dengue entry has some support (reviewed in Oliveira & Peron, 2019).
Part of the assembled virions are immature, in that prM was not fully cleaved during virion assembly. These virions are only infectious if cleavage by furin happens on the cell surface or during passage through endosomes (reviewed in Rodenhuis-Zybert et al., 2011).
Reaction: Dengue capsid:nxPS:90xE:M:M:E [extracellular region] + CD209 [plasma membrane] -> DENV-2 virion:CD209 [plasma membrane]
Activators (+): CD14 [extracellular region] | MRC1 [plasma membrane] | GM1a [plasma membrane] | CD300A [plasma membrane] | HSPGs [plasma membrane]
Where:
  Dengue capsid:nxPS:90xE:M:M:E = complex of PE, Dengue viral capsid, PS, 90 E:M:M:E
  PE = phosphatidylethanolamine zwitterion
  Dengue viral capsid = complex of 60 C dimer, DENV m7G(5')pppmA-(+)-RNA (DENCMEMSB)
  C dimer = complex of 2 C (Unknown)
  DENV m7G(5')pppmA-(+)-RNA (DENCMEMSB): with 5'-end (N7-methyl 5'-triphospho-guanosine)-(2'-O-methyl-adenosine)(2−) residue at 1
  PS = 3-sn-phosphatidyl-L-serine
  E:M:M:E = complex of 2 E:M
  E:M = complex of M (Unknown), N-glycan myristoyl-E (Unknown)
  N-glycan myristoyl-E (Unknown): with N4-glycosyl-L-asparagine at 347, N4-glycosyl-L-asparagine at 433, N-myristoylglycine
  DENV-2 virion:CD209 = complex of Dengue capsid:nxPS:90xE:M:M:E, CD209
  CD14 = any of CD14(20-345), GPI-N345-CD14
  GPI-N345-CD14: with N-asparaginyl-glycosylphosphatidylinositolethanolamine at 345
  GM1a = alpha-N-acetylneuraminosyl-(2->3)-[beta-D-galactosyl-(1->3)-N-acetyl-beta-D-galactosaminyl-(1->4)]-beta-D-galactosyl-(1->4)-beta-D-glucosyl-(1<->1')-N-acylsphingosine
  HSPGs = any of HS(1)-PGs, HS(2)-PGs, HS(3)-PGs, HS(4)-PGs, HS(5)-PGs, HS/HPIN-PGs
  HS(1)-PGs = any of HS(1)-AGRN, HS(1)-GPC1, HS(1)-GPC2, HS(1)-GPC3, HS(1)-GPC4, HS(1)-GPC5, HS(1)-GPC6, HS(1)-HSPG2, HS(1)-SDC1, HS(1)-SDC2, HS(1)-SDC3, HS(1)-SDC4
  HS(1)-AGRN: with O-xylosyl-L-serine
  HS(1)-GPC1: with O-xylosyl-L-serine
  HS(1)-GPC2: with O-xylosyl-L-serine
  HS(1)-GPC3: with O-xylosyl-L-serine
  HS(1)-GPC4: with O-xylosyl-L-serine
  HS(1)-GPC5: with O-xylosyl-L-serine
  HS(1)-GPC6: with O-xylosyl-L-serine
  HS(1)-HSPG2: with O-xylosyl-L-serine
  HS(1)-SDC1: with O-xylosyl-L-serine
  HS(1)-SDC2: with O-xylosyl-L-serine
  HS(1)-SDC3: with O-xylosyl-L-serine
  HS(1)-SDC4: with O-xylosyl-L-serine
  HS(2)-PGs = any of HS(2)-AGRN, HS(2)-GPC1, HS(2)-GPC2, HS(2)-GPC3, HS(2)-GPC4, HS(2)-GPC5, HS(2)-GPC6, HS(2)-HSPG2, HS(2)-SDC1, HS(2)-SDC2, HS(2)-SDC3, HS(2)-SDC4
  HS(2)-AGRN: with O-xylosyl-L-serine
  HS(2)-GPC1: with O-xylosyl-L-serine
  HS(2)-GPC2: with O-xylosyl-L-serine
  HS(2)-GPC3: with O-xylosyl-L-serine
  HS(2)-GPC4: with O-xylosyl-L-serine
  HS(2)-GPC5: with O-xylosyl-L-serine
  HS(2)-GPC6: with O-xylosyl-L-serine
  HS(2)-HSPG2: with O-xylosyl-L-serine
  HS(2)-SDC1: with O-xylosyl-L-serine
  HS(2)-SDC2: with O-xylosyl-L-serine
  HS(2)-SDC3: with O-xylosyl-L-serine
  HS(2)-SDC4: with O-xylosyl-L-serine
  HS(3)-PGs = any of HS(3)-AGRN, HS(3)-GPC1, HS(3)-GPC2, HS(3)-GPC3, HS(3)-GPC4, HS(3)-GPC5, HS(3)-GPC6, HS(3)-HSPG2, HS(3)-SDC1, HS(3)-SDC2, HS(3)-SDC3, HS(3)-SDC4
  HS(3)-AGRN: with O-xylosyl-L-serine
  HS(3)-GPC1: with O-xylosyl-L-serine
  HS(3)-GPC2: with O-xylosyl-L-serine
  HS(3)-GPC3: with O-xylosyl-L-serine
  HS(3)-GPC4: with O-xylosyl-L-serine
  HS(3)-GPC5: with O-xylosyl-L-serine
  HS(3)-GPC6: with O-xylosyl-L-serine
  HS(3)-HSPG2: with O-xylosyl-L-serine
  HS(3)-SDC1: with O-xylosyl-L-serine
  HS(3)-SDC2: with O-xylosyl-L-serine
  HS(3)-SDC3: with O-xylosyl-L-serine
  HS(3)-SDC4: with O-xylosyl-L-serine
  HS(4)-PGs = any of HS(4)-AGRN, HS(4)-GPC1, HS(4)-GPC2, HS(4)-GPC3, HS(4)-GPC4, HS(4)-GPC5, HS(4)-GPC6, HS(4)-HSPG2, HS(4)-SDC1, HS(4)-SDC2, HS(4)-SDC3, HS(4)-SDC4
  HS(4)-AGRN: with O-xylosyl-L-serine
  HS(4)-GPC1: with O-xylosyl-L-serine
  HS(4)-GPC2: with O-xylosyl-L-serine
  HS(4)-GPC3: with O-xylosyl-L-serine
  HS(4)-GPC4: with O-xylosyl-L-serine
  HS(4)-GPC5: with O-xylosyl-L-serine
  HS(4)-GPC6: with O-xylosyl-L-serine
  HS(4)-HSPG2: with O-xylosyl-L-serine
  HS(4)-SDC1: with O-xylosyl-L-serine
  HS(4)-SDC2: with O-xylosyl-L-serine
  HS(4)-SDC3: with O-xylosyl-L-serine
  HS(4)-SDC4: with O-xylosyl-L-serine
  HS(5)-PGs = any of HS(5)-AGRN, HS(5)-GPC1, HS(5)-GPC2, HS(5)-GPC3, HS(5)-GPC4, HS(5)-GPC5, HS(5)-GPC6, HS(5)-HSPG2, HS(5)-SDC1, HS(5)-SDC2, HS(5)-SDC3, HS(5)-SDC4
  HS(5)-AGRN: with O-xylosyl-L-serine
  HS(5)-GPC1: with O-xylosyl-L-serine
  HS(5)-GPC2: with O-xylosyl-L-serine
  HS(5)-GPC3: with O-xylosyl-L-serine
  HS(5)-GPC4: with O-xylosyl-L-serine
  HS(5)-GPC5: with O-xylosyl-L-serine
  HS(5)-GPC6: with O-xylosyl-L-serine
  HS(5)-HSPG2: with O-xylosyl-L-serine
  HS(5)-SDC1: with O-xylosyl-L-serine
  HS(5)-SDC2: with O-xylosyl-L-serine
  HS(5)-SDC3: with O-xylosyl-L-serine
  HS(5)-SDC4: with O-xylosyl-L-serine
  HS/HPIN-PGs = any of HS(6)-AGRN, HS(6)-GPC1, HS(6)-GPC2, HS(6)-GPC3, HS(6)-GPC4, HS(6)-GPC5, HS(6)-GPC6, HS(6)-HSPG2, HS(6)-SDC1, HS(6)-SDC2, HS(6)-SDC3, HS(6)-SDC4
  HS(6)-AGRN: with O-xylosyl-L-serine
  HS(6)-GPC1: with O-xylosyl-L-serine
  HS(6)-GPC2: with O-xylosyl-L-serine
  HS(6)-GPC3: with O-xylosyl-L-serine
  HS(6)-GPC4: with O-xylosyl-L-serine
  HS(6)-GPC5: with O-xylosyl-L-serine
  HS(6)-GPC6: with O-xylosyl-L-serine
  HS(6)-HSPG2: with O-xylosyl-L-serine
  HS(6)-SDC1: with O-xylosyl-L-serine
  HS(6)-SDC2: with O-xylosyl-L-serine
  HS(6)-SDC3: with O-xylosyl-L-serine
  HS(6)-SDC4: with O-xylosyl-L-serine
PMID: 29106931, 10074110, 23658209, 9256277, 28128492, 11337487, 36209827, 29133029, 21388812, 31063609, 27832191, 26468529, 12682107, 15838506, 25725010, 18266465
Next: step 5

2. Dengue virion envelope phosphatidylserine binds liganded TAM-family receptor
Dengue virus can infect cells by utilizing TAM family receptors, such as TYRO3 and AXL. These receptors facilitate viral entry by interacting with phosphatidylserine on the virion envelope, an interaction often mediated by bridging molecules like Growth arrest-specific protein 6 (GAS6) or Protein S (PROS) (Meertens et al., 2012; Morizono & Chen, 2014). The TAM family, which also includes MERTK, is expressed on various cell types, including macrophages, and plays a role in the PtdSer-dependent clearance of apoptotic cells (Morizono & Chen, 2014; reviewed in Oliveira & Peron, 2019). On megakaryocytes, which possibly express AXL, an additional viral entry factor is the Platelet glycoprotein Ib complex (CD42b, GP1B) (Attatippaholkun et al., 2018).
Reaction: Dengue capsid:nxPS:90xE:M:M:E [extracellular region] + TAM receptors:TAM receptor ligands [plasma membrane] -> DENV-2 virion:TAM receptor ligands:TAM receptor [plasma membrane]
Where:
  TAM receptors:TAM receptor ligands = complex of TAM family receptors, TAM receptor ligands
  TAM family receptors = any of MERTK, AXL, TYRO3
  TAM receptor ligands = any of 11xCbxE-GAS6(39-678), 11xCbxE-PROS1
  11xCbxE-GAS6(39-678): with L-gamma-carboxyglutamic acid at 54, L-gamma-carboxyglutamic acid at 55, L-gamma-carboxyglutamic acid at 62, L-gamma-carboxyglutamic acid at 64, L-gamma-carboxyglutamic acid at 67, L-gamma-carboxyglutamic acid at 68, L-gamma-carboxyglutamic acid at 73, L-gamma-carboxyglutamic acid at 74, L-gamma-carboxyglutamic acid at 77, L-gamma-carboxyglutamic acid at 80, L-gamma-carboxyglutamic acid at 84
  11xCbxE-PROS1: with L-gamma-carboxyglutamic acid at 77, L-gamma-carboxyglutamic acid at 73, L-gamma-carboxyglutamic acid at 70, L-gamma-carboxyglutamic acid at 67, L-gamma-carboxyglutamic acid at 66, L-gamma-carboxyglutamic acid at 61, L-gamma-carboxyglutamic acid at 60, L-gamma-carboxyglutamic acid at 57, L-gamma-carboxyglutamic acid at 55, L-gamma-carboxyglutamic acid at 48, L-gamma-carboxyglutamic acid at 47
  DENV-2 virion:TAM receptor ligands:TAM receptor = complex of Dengue capsid:nxPS:90xE:M:M:E, TAM receptors:TAM receptor ligands
PMID: 23084921, 24478428, 31063609, 29426910
Follows, from another pathway: MERTK receptor binds ligands (Gas6 or Protein S)
Next: step 5

3. Dengue virion envelope phosphatidylserine binds TIM receptor
Dengue virus can infect many cell types, including macrophages, via Hepatitis A virus cellular receptor 1 (HAVCR1, TIM1) which binds phosphatidylserine residing in the virion membrane. This was shown in all four DENV serotypes (Meertens et al., 2012; Richard et al., 2015; Dejarnac et al., 2018).
Reaction: Dengue capsid:nxPS:90xE:M:M:E [extracellular region] + HAVCR1 {ubiquitinylated lysine at 338, ubiquitinylated lysine at 346} [plasma membrane] -> DENV-2 virion:HAVCR1 [plasma membrane]
Where:
  DENV-2 virion:HAVCR1 = complex of Dengue capsid:nxPS:90xE:M:M:E, HAVCR1 {ubiquitinylated lysine at 338, ubiquitinylated lysine at 346}
PMID: 23084921, 29742433, 26575624
Next: step 5

4. Dengue virion M protein binds CLDN1 on hepatic cells
Dengue virus infection of the hepatic Huh7.5 cell line requires binding of its membrane (M) protein to Claudin-1 (CLDN1, SEMP1) (Gao et al., 2010; Che et al., 2013; reviewed in Colpitts & Baumert, 2016). CLDN1 is strongly expressed in liver (Swisshelm et al., 1999). In the human hepatoma cell line HepG2, Endoplasmic Reticulum chaperone BiP (HSPA5, GRP78) is an element in a receptor complex for DENV-2 (Jindadamrongwech et al., 2004; Upanan et al., 2008), and Small ribosomal subunit protein uS2 (37/67-kDa high-affinity laminin receptor, RPSA) acts as a receptor for DENV-1 (strain 16007) (Thepparit & Smith, 2004).
Reaction: Claudin-1 transdimer [plasma membrane] + Dengue capsid:nxPS:90xE:M:M:E [extracellular region] -> DENV-2 virion:CLDN1 [plasma membrane]
Activators (+): HSPA5 [plasma membrane] | RPSA [plasma membrane]
Where:
  Claudin-1 transdimer = complex of 2 CLDN1
  DENV-2 virion:CLDN1 = complex of Claudin-1 transdimer, Dengue capsid:nxPS:90xE:M:M:E
PMID: 9931503, 18562018, 15507651, 24074594, 19962368, 27885488, 15098107
Next: step 5

5. Dengue virion gets internalized
DENV-2 virions enter host cells, such as human HeLa cells, mainly through clathrin-dependent endocytosis (Krishnan et al., 2007; reviewed in Cruz-Oliveira et al., 2015). In HeLa cells infected with DENV-2 (NGC strain), fusion occurs in early endosomes (Krishnan et al., 2007), while in monkey BS-C-1 cells infected with DENV-2 (S1 strain), some virion-containing endosomes appear to progress to perinuclear regions, suggestive of late endosomes, before fusion and genome release (van der Schaar et al., 2007; reviewed in Cruz-Oliveira et al., 2015). However, in monkey Vero cells, DENV-2 (NGC strain) internalization is clathrin-independent but dynamin-dependent (Acosta et al., 2009).
Several host factors are required for flavivirus internalization. In human H1-HeLa cells, Ribonuclease kappa (RNASEK) is required for DENV internalization (Hackett et al., 2015; Perreira et al., 2015). Lymphocyte antigen 6E (LY6E) and Microtubule-associated protein RP/EB family member 3 (MAPRE3, EB3) are also required for DENV2-NGC uptake in human U2OS cells (Hackett & Cherry, 2018). The AP-2 complex, whose function in clathrin-mediated endocytosis is regulated by phosphorylation, is also implicated in DENV infection in human Huh7 cells (Tongmuang et al., 2020). LY6E, RNASEK, and EB3 have been described as part of a specialized pathway in human U2OS cells required for the uptake of large clathrin-dependent endocytosis cargoes, including flaviviruses (Hackett & Cherry, 2018).
In human Huh-7.5 cells infected with DENV-2 (strain 16681), the receptor HAVCR1 (TIM-1) is involved in activating autophagy. HAVCR1-bound virions are internalized, and TIM-1 can recruit p85 (a PI3K subunit) to Rab5-positive endosomes, leading to the formation of autophagosomes that subsequently contain DENV particles and TIM-1; this process facilitates viral production (Chu et al., 2019).Sunitinib, a small molecule cancer therapeutic, inhibits AAK1, a kinase that phosphorylates the AP-2 complex crucial for clathrin-mediated endocytosis. Sunitinib treatment reduced DENV production in human Huh7 cells infected with DENV-1 (Hawaii strain), DENV-3 (H87 strain), and DENV-4 (H241 strain) (Tongmuang et al., 2020).
Reaction: DENV-2 virion:Receptor [plasma membrane] -> DENV-2 virion:Receptor [endosome membrane]
Enzyme or catalyst: DENV-2 virion:Receptor [plasma membrane], virus receptor activity (active unit: DENV receptors)
Activators (+): GPI-LY6E [plasma membrane] | MAPRE3 dimer [cytoplasmic microtubule] | p-T156 AP-2 Complex [cytosol] | RNASEK [endosome membrane]
Inhibited by: Sutent [cytosol]
Where:
  DENV-2 virion:Receptor = any of DENV-2 virion:CD209, DENV-2 virion:CLDN1, DENV-2 virion:HAVCR1, DENV-2 virion:TAM receptor ligands:TAM receptor, DENV-2 virion:Unknown receptor
  DENV-2 virion:Unknown receptor = complex of Dengue capsid:nxPS:90xE:M:M:E, Unknown receptor
  GPI-LY6E: with L-serine amide at 101
  MAPRE3 dimer = complex of 2 MAPRE3
  p-T156 AP-2 Complex = complex of AP2S1, Adaptor protein complex 2 (AP-2) large adaptins, AP2B1, p-T156 AP2M1
  Adaptor protein complex 2 (AP-2) large adaptins = any of AP2A2(1-939), AP2A1
  p-T156 AP2M1: with O-phospho-L-threonine at 156
  Sutent = sunitinib [Guide to Pharmacology:5713]
PMID: 26212330, 17301152, 26056282, 29610346, 24846574, 31581681, 31720911, 25725010, 17728239, 19523154
Next: step 6, step 8

6. Dengue virion:HAVCR1 induces autophagosome formation
DENV-containing endosomes deliver DENV to autophagosomes (Chu et al., 2014; Chu et al., 2019). In human Huh7.5 cells infected with DENV-2 (strain 16681), formation of these vesicles is triggered by binding of HAVCR1 (TIM1, TIM-1) to Phosphatidylinositol 3-kinase regulatory subunit alpha (PIK3R1, p85) with subsequent activation of the PI3K pathway (Chu et al., 2019). This also induces a type of selective autophagy termed lipophagy which supports DENV replication (reviewed in Heaton & Randall, 2011; Echavarria-Consuegra et al., 2019). Both lysophagosomes and lipophagosomes feature low pH environments (reviewed in Shin et al., 2020). However, it is unclear if DENV virions in autophagosomes fuse with their membrane to release viral RNA. In DENV-2 infected human A549 cells, triggering of virus-propagating autophagy pathways requires High mobility group protein B1 (HMGB1), which can be inhibited by glycyrrhizin (Chaudhary et al., 2023). Autophagy induction also involves the host E3 ligase TRIM22, as demonstrated in DENV-2 (NGC strain) infection of human HUVEC cells (Wu et al., 2022).
Reaction: DENV-2 virion:HAVCR1 [endosome membrane] -> DENV-2 virion:HAVCR1 [autophagosome membrane]
Activators (+): PIK3R1 [cytosol]
PMID: 21994782, 32624503, 36587643, 30862253, 31581681, 36587218, 40270809, 24192777

7. PS moves from ER to lysosome
Phosphatidylserine (PS) localizes from the endoplasmic reticulum (ER) membrane to the endosomal membrane. ER membrane protein complex subunit 4 (EMC4) facilitates this process (Bagchi et al., 2022). Although the exact mechanism is unclear, the EMC4 may function at the ER-endosome contact sites facilitating PS transfer.
Reaction: PS [endoplasmic reticulum membrane] -> PS [endosome membrane]
Activators (+): EMC4 [endoplasmic reticulum membrane]
PMID: 35834589
Next: step 8

8. Dengue virion releases its genome
The majority of DENV particles are transported from early endosomes to late endosomes. Low pH in the late endosome triggers the dissociation of the E dimer, insertion of the fusion loop into the endosome membrane, and refolding to a trimeric E hairpin to drive uncoating, releasing the viral genome in the host cell cytosol (van der Schaar et al., 2007; Zheng et al., 2014). A subset of the virions are immature, in that prM was not fully cleaved during virion assembly. For virions without any cleaved prM subunits, infectivity often depends on antibody-mediated entry followed by furin cleavage in endosomes or on the cell surface. Partially mature virions can be infectious due to their already processed E proteins, though further processing of remaining prM may occur post-entry (reviewed in Rodenhuis-Zybert et al., 2011; Smit et al., 2011; Cruz-Oliveira et al., 2015).
In studies using A549 (human lung carcinoma) and BHK-21 (baby hamster kidney) cells infected with DENV-2 (strain 16681), genome uncoating was inhibited when ubiquitin E1 activity is blocked. The mechanism of this regulation is unclear (Byk et al., 2016). In studies using HEK 293T (human embryonic kidney) and Huh 7.5.1 (human hepatoma) cells infected with a DENV-2 reporter virus (derived from strain 16681), membrane fusion was found to require an influx of phosphatidylserine (PS) from the ER membrane, mediated by ER membrane protein complex subunit 4 (EMC4) (Bagchi et al., 2022).
Chloroquine is a drug approved for malaria. It inhibits Dengue replication in vitro in several mammalian cell lines (e.g., Vero, U937), probably by increasing pH in endosomes and other organelles, though this effect was not observed in A. albopictus C6/36 mosquito cells (reviewed in Kaptein & Neyts, 2016; Wei & Jiang, 2020; Tricou et al., 2010). A clinical trial with chloroquine in adult dengue patients did not show a reduction in the primary virological endpoints of viraemia or NS1 antigenaemia, though it was associated with a significant reduction in fever clearance time in the intention-to-treat population and a trend towards a lower incidence of dengue hemorrhagic fever (Tricou et al., 2010; reviewed in Kaptein & Neyts, 2016).
Niclosamide is an approved anthelminthic and causes endosomal deacidification, suppressing virion membrane fusion on entry and virion maturation on release (Kao et al., 2018).
Reaction: DENV-2 virion:Receptor [endosome membrane] -> Fragments of DENV-2 virion:Receptor complex [endosome membrane] + DENV m7G(5')pppAm-capped genomic +ssRNA (DENCMEMSB) [cytosol]
Activators (+): Activating enzymes E1 [cytosol] | Furin [endosome membrane] | PS [endosome membrane]
Inhibited by: CQ2+ [endocytic vesicle lumen] | niclosamide [endosome lumen]
Where:
  DENV m7G(5')pppAm-capped genomic +ssRNA (DENCMEMSB): with 5'-end (N7-methyl 5'-triphospho-guanosine)-(2'-O-methyl-adenosine)(2−) residue at 1
  Activating enzymes E1 = any of UBA1, UBA6, UBA7, UBA3, UBA5, ATG7
  CQ2+ = Chloroquine(2+) [COMPOUND:24848403]
  niclosamide = niclosamide [Guide to Pharmacology:8494]
PMID: 27367615, 27353759, 21388812, 22049308, 30125275, 35834589, 32633413, 24846574, 25725010, 20706626, 17728239
Leads on, in another pathway, to: YBX1 binds DENV mRNA; HDLBP and RRBP1 bind DENV mRNA; DENV genomic RNA binds Replication Complex; Exosomal secretion of DENV RNA and proteins; Cap-dependent translation of DENV genomic RNA; IRES-mediated translation of DENV genomic RNA

9. DENV virion binds E ligands
Dengue virions bind ligands of its envelope (E) protein. Heparin binds with high affinity to the E protein (Yang et al., 2024). Heparin-pretreated hepatocytes of five cell lines showed different susceptibility for dengue virus infection (Lin et al., 2002). Domperidone, an approved dopamine receptor antagonist (Barone, 1999), binds Dengue E protein and reduces Dengue infection in hepatocytes by inhibiting viral RNA replication. All four Dengue serotypes were susceptible (Kaewjiw et al., 2025).
Reaction: Dengue capsid:nxPS:90xE:M:M:E + DENV E ligands -> DENV virion:DENV E ligands
Compartment: extracellular region
Where:
  DENV E ligands = any of R-33812, heparin
  R-33812 = domperidone [Guide to Pharmacology:965]
  heparin = heparin [Guide to Pharmacology:4214]
  DENV virion:DENV E ligands = complex of Dengue capsid:nxPS:90xE:M:M:E, DENV E ligands
PMID: 12323403, 39680336, 10332535, 39885306

10. Import of DENV RNA from exosomes
DENV genomic RNA can be transferred by extracellular vesicles (EVs) from mosquito to mammalian and human cells (Vora et al., 2018), and DENV subgenomic RNA can be transferred by EVs from BHK cells to various cell types (Ishikawa et al., 2024; reviewed in Athira et al., 2024). Import of EVs containing DENV NGC subgenomic replicon RNA into recipient cells was found to be primarily through macropinocytosis in HeLa cells, and might involve interaction with CD33 (in HeLa cells), or involve interaction with Hepatitis A virus cellular receptor 1 (HAVCR1, TIM1) and T-cell immunoglobulin and mucin domain-containing protein 4 (TIMD4, TIM4) in K562 cells (Ishikawa et al., 2024). It is unknown how many cells take up RNA-carrying EVs during Dengue infection and how many cells become virus-producing through this process.
Reaction: DENV RNA [extracellular exosome] -> DENV RNA [cytosol]
Activators (+): CD33 [plasma membrane] | TIMD4 [plasma membrane] | HAVCR1 {ubiquitinylated lysine at 338, ubiquitinylated lysine at 346} [plasma membrane]
Where:
  DENV RNA = any of DENV sfRNA, DENV decapped mRNA (DENCMEMSB), DENV m7G(5')pppAm-capped genomic +ssRNA (DENCMEMSB)
  DENV decapped mRNA (DENCMEMSB): with 5'-end phospho-(2'-O-methyl-adenosine)(1-) residue at 1
PMID: 39225901, 29946031, 38675867
Follows, from another pathway: Exosomal secretion of DENV RNA and proteins
Leads on, in another pathway, to: YBX1 binds DENV mRNA; HDLBP and RRBP1 bind DENV mRNA; Cap-dependent translation of DENV genomic RNA; IRES-mediated translation of DENV genomic RNA

Participating genes (44): AGRN, AP2A1, AP2A2, AP2B1, AP2M1, AP2S1, ATG7, AXL, CD14, CD209, CD300A, CD33, CLDN1, EMC4, FURIN, GAS6, GPC1, GPC2, GPC3, GPC4, GPC5, GPC6, HAVCR1, HSPA5, HSPG2, LY6E, MAPRE3, MERTK, MRC1, PIK3R1, PROS1, RNASEK, RPSA, SDC1, SDC2, SDC3, SDC4, TIMD4, TYRO3, UBA1, UBA3, UBA5, UBA6, UBA7
Dengue virus 2 Thailand/16681/84 genes: Unknown
dengue virus type 2 genes: DENCMEMSB

Name of the pathway: Dengue Virus Attachment and Entry
Reactome R-HSA-9918485

Parent pathway: Dengue Virus Infection

DENV infection starts in skin cells after a bite by an infected mosquito (Duangkhae et al., 2018). The receptor(s) for DENV infection of keratinocytes is unknown (reviewed by Marti et al., 2024). Subsequently, macrophages get infected and spread the virus out of the skin (Schaeffer et al., 2015; reviewed by Santos Souza et al., 2016; Marti et al., 2024). DENV replicates in many cell lines but in vivo, DENV replicates only in few cell types. The most extensively studied organs/tissues where DENV was not only present but also replicated are skin, peripheral blood, spleen, lymph node and liver (reviewed in Begum et al., 2019).
The Dengue virus is enveloped and the envelope is covered with a glycoprotein known as the E protein (envelope protein) (reviewed by Rodenhuis-Zybert et al., 2010). E protein is responsible for mediating the attachment and entry of the virus into host cells (reviewed by Rodenhuis-Zybert et al., 2010). PrM protein (Precursor Membrane Protein) helps stabilize the E protein in the course of virion assembly and is cleaved during virus maturation, leaving the M fragment bound to E (reviewed by Rodenhuis-Zybert et al., 2010).
The Dengue virus can attach to a variety of host cell receptors, depending on the cell type and the serotype of the virus. Some of the known receptors and attachment factors include: CD209 (also known as DC-SIGN, Dendritic cell-specific intercellular adhesion molecule-3-grabbing non-integrin), or CLEC4L (C-type lectin domain family 4 member L; Tassanetrithep et al., 2003), heparan sulfate (Chen et al., 1997), heat shock proteins HSP70 and HSP90 (Reyes-Del Valle et al., 2005), RPSA (also known as Small ribosomal subunit protein uS2, 67 kDa laminin receptor, 67LR, LAMR1, or LAMBR) (Thepparit et al., 2004), GAS6 (also known as Growth arrest-specific protein 6, AXL receptor tyrosine kinase ligand, or AXLLG) and PROS1 (also known as Vitamin K dependent protein S, PROS) (Meertens et al., 2012; reviewed in Oliveira & Peron, 2019), and the macrophage mannose receptor MRC1 (Miller et al., 2008).
It is generally agreed that CD209 is the main receptor for Dengue virus entry in dendritic cells (DCs). CD209 is a receptor on DCs and macrophages that binds to the E protein of the Dengue virus (Tassanetrithep et al. 2003). Genetic variations in CD209 may influence susceptibility or resistance to dengue virus infection, as well as disease progression and severity (reviewed in Xavier-Carvalho et al. 2017). A promoter polymorphism in the CD209 gene is associated with protection from dengue fever, but not dengue hemorrhagic fever (Sakuntabhai et al. 2005).
GAS6 plays a role in Dengue virus entry by apoptotic mimicry (Meertens et al. 2012). Apoptotic mimicry is a strategy used by some pathogens to evade the host's immune system by mimicking the characteristics of apoptotic cells to enter the host cells without triggering a strong immune response (reviewed in Amara and Mercer 2015). In apoptotic cells, phosphatidylserine (PtdSer) externalization occurs, where PtdSer flips from the inner to the outer leaflet of the plasma membrane (reviewed in Amara and Mercer 2015). External PtdSer serves as a signal that promotes recognition and phagocytosis of dying cells by macrophages and other phagocytes without triggering inflammation (reviewed in Amara and Mercer 2015). The Dengue virus displays PtdSer on its envelope, allowing it to bind to TIM and TAM receptors on phagocytic cells and to enter the phagocytes via a pathway they normally use to engulf apoptotic bodies. TIM receptors TIM1, TIM3, and TIM4 can directly interact with the Dengue virion-associated PtdSer, with TIM1 and TIM4 potentiating the infection most significantly, while TIM3 had a modest effect (Meertens et al. 2012). TAM receptors AXL and TYRO3 interact with the Dengue virion-associated PtdSer indirectly, with the TAM receptor ligands GAS6 and PROS (Protein S) serving as a bridge to bind to the virion PtdSer (Meertens et al. 2012). In neural cells, prohibitin 1/2 (PHB1, PHB2) has been identified as DENV-3 receptor (Sharma et al., 2020).
After attachment, the Dengue virion is typically taken into the cell through a process known as receptor-mediated endocytosis (reviewed in Carro & Cherry, 2020). Inside the endosome, the acidic environment triggers a conformational change in the E protein. This change allows the viral envelope to fuse with the endosomal membrane, releasing the viral RNA into the cytosol of the host cell, where replication and translation can begin. For a review of DENV attachment and entry see Cruz-Oliveira et al., 2015.
PMID: 29106931, 38793609, 23084921, 9256277, 31835302, 27381061, 26052667, 29133029, 15507651, 32306962, 31063609, 15838506, 12682107, 25725010, 25521455, 18266465, 33374822